# MFS transporter, DHA2 family, multidrug resistance protein
KEGG ortholog K08167
Symbol: smvA, qacA, lfrA

Modules:
* Multidrug resistance, efflux pump QacA (M00714)

Functional classification:
* KEGG Orthology (KO) > Brite Hierarchies > Protein families: signaling and cellular processes > Transporters
* KEGG Orthology (KO) > Brite Hierarchies > Protein families: signaling and cellular processes > Antimicrobial resistance genes
* Transporters > Major facilitator superfamily (MFS) > Drug transporters > Drug:H+ antiporter-2 (14 spanner) (DHA2) family
* Antimicrobial resistance genes > Gene variants > Quinolone resistance genes > Transporter
* Antimicrobial resistance genes > Gene sets > Multipdrug resistance modules > Multidrug resistance, efflux pump QacA

Genes in model organisms:
* Pseudomonas aeruginosa PAO1: PA1282

Cross-references:
* COG: COG0477
* TC: 2.A.1.3

References:
* Takiff HE et al. Efflux pump of the proton antiporter family confers low-level fluoroquinolone resistance in Mycobacterium smegmatis. Proc Natl Acad Sci U S A 93:362-6 (1996) PMID:8552639
